Regulated entity: RNF103
Type: protein
Organism: Homo sapiens
Identifier: O00237
Protein name: E3 ubiquitin-protein ligase RNF103

Curated causal relations that act on it:
1. Ub:E2 (complex: E2 conjugating enzyme, Ubiquitin) up-regulates the activity of RNF103 by ubiquitination.
  Evidence (PMID 34199813; Homo sapiens): The ubiquitination process is mediated sequentially by three classes of enzymes consisting of a Ub-activating enzyme E1, a Ub-conjugating enzyme E2, and a Ub ligase E3. Ub is first activated by E1 in an adenosine 5′-triphosphate (ATP)-dependent manner t